MNXR182797: TrnRxn_cpd19119

Reaction: benzethonium chloride (MNXM43518) [side 1] = benzethonium chloride (MNXM43518) [side 2]
Mass and charge balanced. Transport between compartments.
Compounds:
- benzethonium chloride (MNXM43518; chebi:31264), C27H42ClNO2, charge 0, SMILES CC(C)(C)CC(C)(C)C1=CC=C(OCCOCC[N+](C)(C)CC2=CC=CC=C2)C=C1.[Cl-]

The same reaction in each source database:
- ModelSEED rxn39193 (TrnRxn_cpd19119): Benzethonium chloride [inside] = Benzethonium chloride [outside]
